Glycan: (GlcNAc)4 (Man)4 (Asn)1
KEGG glycan G10755

## Properties
* Mass: 1461.3 (Asn)
* Composition: (GlcNAc)4 (Man)4 (Asn)1

## Cross-references
* CCSD
* GlyTouCan: G57671LP
* JCGGDB: JCGG-STR013837
